iCHOv1_DG44: Sphingolipid metabolism
Organism: Cricetulus griseus
51 reactions and 44 genes.
The model file names no subsystems; reactions are grouped by the subsystem or pathway that their identifiers have in BiGG, VMH, KEGG or MetaCyc, so a group may be only a fragment of its pathway.

- Galactosylgloboside + UDP-N-acetyl-D-glucosamine → GlcNAc-Gal globoside + H+ + UDP in the golgi apparatus. UDP-GlcNAc:betaGal beta-1,3-N-acetylglucosaminyltransferase 3, Golgi apparatus, encoded by Gcnt3 or LOC100760161 or LOC100764057.
- GlcNAc-Gal globoside + UDPgalactose → Gal-GlcNAc-Gal globoside + H+ + UDP in the golgi apparatus. UDP-GlcNAc:betaGal beta-1,3-N-acetylglucosaminyltransferase 3, Golgi apparatus, encoded by B4galt1 or B4galt2 or B4galt3 or B4galt4.
- Galactosylgloboside + GDP-L-fucose → Fucosyl galactosylgloboside + GDP + H+ in the golgi apparatus. Galactoside 2-alpha-L-fucosyltransferase 1, encoded by Fut1 or Fut2.
- H2O + Sphinganine 1 phosphate → Phosphate + Sphinganine in the endoplasmic reticulum. Sphingoid base phosphate phosphatase  sphinganine 1 phosphatase   endoplasmic reticulum (EC 3.1.3.4, 3.1.3.-), encoded by Sgpp1.
- H2O + Sphingosine 1-phosphate → Phosphate + Sphingosine cytosol in the endoplasmic reticulum. Sphingoid base-phosphate phosphatase (sphinganine 1-phosphatase), endoplasmic reticulum (EC 3.1.3.4), encoded by Sgpp1.
- H+ + Palmitoyl-CoA (n-C16:0CoA) + L-Serine → 3 Dehydrosphinganine + CO2 + Coenzyme A in the cytosol. Serine C palmitoyltransferase (EC 2.3.1.50), encoded by Sptlc1 and Sptlc2.
- 3 Dehydrosphinganine + H+ + Nicotinamide adenine dinucleotide phosphate - reduced → Nicotinamide adenine dinucleotide phosphate + Sphinganine in the cytosol. 3 Dehydrosphinganine reductase (EC 1.1.1.102), encoded by Kdsr.
- Rtotalcoa c + Sphinganine → Coenzyme A + Dihydroceramide + H+ in the cytosol. Dihydrosphingosine N-acyltransferase, encoded by Cers3.
- Dihydroceramide + Nicotinamide adenine dinucleotide phosphate → N-acylsphingosine + H+ + Nicotinamide adenine dinucleotide phosphate - reduced in the cytosol. Dihydroceramide desaturase, encoded by Degs1 or Degs2.
- N-acylsphingosine + Phosphatidylcholine → Diglyceride + Sphingomyelin betaine in the cytosol. Sphingomyelin synthase (cho), encoded by Sgms1 or Sgms2.
- H2O + Sphingomyelin betaine → Choline phosphate + N-acylsphingosine + H+ in the cytosol. Sphingomyelin phosphodiesterase, encoded by Smpd4 or Smpd2.
- Phosphodimethylethanolamine + S-Adenosyl-L-methionine ⇌ S-Adenosyl-L-homocysteine + Choline phosphate in the cytosol. S-Adenosyl-L-methionine:phosphodimethylethanolamine N-methyltransferase Glycerophospholipid metabolism EC:2.1.1.103, no gene assigned.
- N-methylethanolaminium phosphate(1-) + S-Adenosyl-L-methionine ⇌ Phosphodimethylethanolamine + S-Adenosyl-L-homocysteine + 2 H+ in the cytosol. S-Adenosyl-L-methionine:methylethanolamine phosphate N-methyltransferase Glycerophospholipid metabolism EC:2.1.1.103, no gene assigned.
- N-acylsphingosine + UDPglucose → D-glucosyl-N-acylsphingosine + H+ + UDP in the cytosol. Ceramide glucosyltransferase (EC 2.4.1.80), encoded by Ugcg.
- D-glucosyl-N-acylsphingosine + H2O → N-acylsphingosine + D-Glucose in the cytosol. Glucosylceramidase (EC 3.2.1.45, 3.2.1.62), encoded by Gba1 or Gba2.
- ATP + N-acylsphingosine → ADP + Ceramide 1-phosphate(2-) + H+ in the cytosol. Ceramide kinase (EC 2.7.1.138), encoded by Cerk.
- H2O + Sphingomyelin betaine → Rtotal c + Sphingosylphosphorylcholine in the cytosol. Sphingomyelin deacylase, no gene assigned.
- H2O + Sphingosylphosphorylcholine → Choline phosphate + H+ + Sphingosine cytosol in the cytosol. Sphingomyelinase, no gene assigned.
- Dihydroceramide + Flavin adenine dinucleotide oxidized → N-acylsphingosine + Flavin adenine dinucleotide reduced in the cytosol. Dihydroceramide desaturase, no gene assigned.
- Dihydroceramide + H+ + Nicotinamide adenine dinucleotide - reduced + O2 → N-acylsphingosine + 2 H2O + Nicotinamide adenine dinucleotide in the cytosol. RE2675, encoded by Degs1.
- CMP-N-acetylneuraminate + Galactosylgloboside → Sialyl galactosylgloboside + CMP + H+ in the golgi apparatus. Beta-galactoside alpha-2,3-sialyltransferase, Golgi apparatus, encoded by St3gal2.
- Sialyl galactosylgloboside + CMP-N-acetylneuraminate → Sialyl (1,3) sialyl (2,6) galactosylgloboside + CMP + H+ in the golgi apparatus. Alpha-N-acetylgalactosaminide alpha-2,6-sialyltransferase 2, no gene assigned.
- Sialyl galactosylgloboside + CMP-N-acetylneuraminate → Sialyl (2,3) sialyl (2,6) galactosylgloboside + CMP + H+ in the golgi apparatus. Alpha-N-acetylgalactosaminide alpha-2,6-sialyltransferase 2, no gene assigned.
- H2O + Sphingomyelin betaine → Choline phosphate + N-acylsphingosine + H+ in the lysosome. Sphingomyelin phosphodiesterase 3, neutral membrane (neutral sphingomyelinase II), encoded by Smpd1.
- N-acylsphingosine + H2O → Rtotal c + Sphingosine cytosol in the lysosome. N-acylsphingosine amidohydrolase, encoded by Asah1.
- CMP-N-acetylneuraminate + Gibberellin A1(1-) → CMP + GM1b + H+ in the golgi apparatus. CMP-N-acetylneuraminate-beta-galactosamide-alpha-2,3-sialyltransferase, Golgi apparatus, encoded by St3gal2.
- CMP-N-acetylneuraminate + GM1b → CMP + N-acetylneuraminosyl-D-galactosyl-N-acetyl-D-galactosaminyl-(N-acetylneuraminosyl)-D-galactosyl-D-glucosylceramide dianion + H+ in the golgi apparatus. Alpha-N-acetylgalactosaminide alpha-2,6-sialyltransferase 3, encoded by St6galnac3 or St6galnac6 or St6galnac5.
- CMP-N-acetylneuraminate + N-acetylneuraminosyl-D-galactosyl-N-acetyl-D-galactosaminyl-(N-acetylneuraminosyl)-D-galactosyl-D-glucosylceramide dianion → CMP + GT1aalpha + H+ in the golgi apparatus. Alpha-N-acetylgalactosaminide alpha-2,6-sialyltransferase 2, no gene assigned.
- CMP-N-acetylneuraminate + Ganglioside GM1 → CMP + N-acetylneuraminosyl-D-galactosyl-N-acetyl-D-galactosaminyl-(N-acetylneuraminosyl)-D-galactosyl-D-glucosylceramide dianion + H+ in the golgi apparatus. CMP-N-acetylneuraminate-beta-galactosamide-alpha-2,3-sialyltransferase, Golgi apparatus, encoded by St3gal2.
- CMP-N-acetylneuraminate + GD1b → CMP + GT1b + H+ in the golgi apparatus. CMP-N-acetylneuraminate-beta-galactosamide-alpha-2,3-sialyltransferase, Golgi apparatus (EC 2.4.99.4), encoded by St3gal2.
- CMP-N-acetylneuraminate + GT1b → CMP + GQ1balpha + H+ in the golgi apparatus. Sialytransferase 7 ((alpha-N-acetylneuraminyl 2,3-betagalactosyl-1,3)-N-acetyl galactosaminide alpha-2,6-sialytransferase) F, encoded by St6galnac6.
- CMP-N-acetylneuraminate + GA2 → CMP + GM2alpha + H+ in the golgi apparatus. Alpha-N-acetylgalactosaminide alpha-2,6-sialyltransferase 2, no gene assigned.
- CMP-N-acetylneuraminate + GM1alpha → CMP + GD1beta + H+ in the golgi apparatus. Alpha-N-acetylgalactosaminide alpha-2,6-sialyltransferase 2, no gene assigned.
- CMP-N-acetylneuraminate + GT1c → CMP + GQ1c + H+ in the golgi apparatus. Alpha-N-acetylgalactosaminide alpha-2,6-sialyltransferase 2 (EC 2.4.99.2), encoded by LOC100754088 or St3gal2.
- N-acylsphingosine + UDPglucose → D-glucosyl-N-acylsphingosine + H+ + UDP in the endoplasmic reticulum. Ceramide glucosyltransferase (EC 2.4.1.80), no gene assigned.
- H2O + Sulfatide galactocerebroside → D-galactosyl-N-acylsphingosine + H+ + Sulfate in the lysosome. Arylsulfatase A, encoded by Arsa.
- D-galactosyl-N-acylsphingosine + H2O → N-acylsphingosine + D-Galactose in the lysosome. Galactocerebrosidase, encoded by Galc.
- Trihexosyl ceramide + UDP-N-acetyl-D-galactosamine → Globoside + H+ + UDP in the golgi apparatus. Beta-1,3-galactosyltransferase 3 (EC 2.4.1.79), encoded by B3galnt1.
- Acetyl-CoA + GD3 → Coenzyme A + 9-O-Acetylated GD3 in the golgi apparatus. Ganglioside O-acetylation, encoded by Slc33a1.
- Acetyl-CoA + GT3 → Coenzyme A + 9-O-Acetylated GT3 in the golgi apparatus. Ganglioside O-acetylation, encoded by Slc33a1.
- Digalactosylceramide + H2O → D-Galactose + D-galactosyl-N-acylsphingosine in the lysosome. Galactosidase, alpha, encoded by Gla.
- Galactosyl glucosyl ceramide + H2O → D-Galactose + D-glucosyl-N-acylsphingosine in the lysosome. Beta-galactosidase, encoded by (Galns and Glb1 and Neu1 and Ctsa) or (Glb1 and Ctsa).
- D-glucosyl-N-acylsphingosine + H2O → N-acylsphingosine + D-Glucose in the lysosome. Glucosylceramidase (EC 3.2.1.45, 3.2.1.62), encoded by Gba1.
- Alpha GalNAc globoside + H+ + UDP → Globoside + UDP-N-acetyl-D-galactosamine in the lysosome. N-acetylgalactosaminidase, alpha-, encoded by Naga.
- D-galactosyl-N-acylsphingosine + 3'-Phosphoadenylyl sulfate → H+ + Adenosine 3',5'-bisphosphate + Sulfatide galactocerebroside in the golgi apparatus. Galactosylceramide sulfotransferase, encoded by Gal3st1.
- H2O + Sphingosine 1-phosphate → Ethanolamine phosphate + H+ + Hexadecanoate (n-C16:0) in the endoplasmic reticulum. Sphingosine-1-phosphate lyase, encoded by Sgpl1.
- CMP-N-acetylneuraminate + Galactosyl glucosyl ceramide → CMP + Alpha-N-acetylneuraminosyl-(2->3)-beta-D-galactosyl-(1->4)-beta-D-glucosylceramide(1-); GM3 + H+ in the golgi apparatus. Lactosylceramide alpha-2,3-sialyltransferase, Golgi apparatus, encoded by St3gal5.
- Sphingosine 1-phosphate → Hexadecenal + Ethanolamine phosphate in the cytosol. Sphinganine-1-phosphate palmitaldehyde-lyase Sphingolipid metabolism EC:4.1.2.27, no gene assigned.
- Hexadecenal + H+ + Nicotinamide adenine dinucleotide phosphate - reduced → Hexadecanal + Nicotinamide adenine dinucleotide phosphate in the cytosol. Hexadecanal:NADP+ delta2-oxidoreductase EC:1.3.1.27, no gene assigned.
- Ethanolamine phosphate + Hexadecanal → Sphinganine 1 phosphate in the cytosol. Sphinganine phosphate lyase (EC 4.1.2.27), no gene assigned.
- H2O + Sphinganine 1 phosphate → Phosphate + Sphinganine in the cytosol. Sphinganine 1-phosphate phosphatase (EC 3.1.3.4, 3.1.3.-), no gene assigned.